MPC54 (SGD:S000005703)
GO-CAM causal activity model. Organism: Saccharomyces cerevisiae S288C.

Annotated activities:
- MPC54 acts in ascospore-type prospore membrane formation [genetic interaction: PMID 10899120]
- MPC54 acts in obsolete vesicle docking [mutant phenotype: PMID 20826607]
- MPC54 has structural molecule activity [mutant phenotype: PMID 12796288]
Other statements:
- MPC54 (located in meiotic spindle pole body) [direct assay: PMID 10899120]
- MPC54 (located in spindle pole body) [high throughput direct assay: PMID 24390141]